MNXR202372: reaction in the MetaNetX namespace

Reaction: formaldehyde + neomorphinone + CO2 + succinate = 2-oxoglutarate + O2 + oripavine
Mass and charge balanced.

The same reaction in each source database:
- Rhea 75951: oripavine + 2-oxoglutarate + O2 = neomorphinone + formaldehyde + succinate + CO2
